Pathway figure: Tax-mediated activation of the NFKB pathway
Paper: Regulation of HTLV-1 transformation. Kyle J. Ernzen, et al. Biosci Rep. 2022 Mar 31;42(3):BSR20211921. PMC8919135, F2
Possible Homo sapiens genes, matched automatically to the figure's text: IKBKG, CHUK, CD40, ARHGEF7, ASCC1, H3P40, IKBKB, RELA, SYT1, GORASP1, WNK1, CNTN2, FKBP4, GTF2H4, NFKB2, PMPCB, PSIP1, H3P42, CUX1, OAS3, PMEL, SART3, TPX2, SND1, ASCC2, MAP3K14, MAP4K4, RELB

Caption: HTLV-1-infected cells utilize Tax to stimulate both the classical (A) and alternative (B) NF-κB pathways. (A) Tax interacts with NEMO to facilitate recruitment of the IKK subunits α and β, leading to activation of the IKK complex. Tax can also interact with these IKK subunits directly to promote their dimerization. The activated IKK complex then phosphorylates IκB, subsequently releasing p50/p65 and permitting their translocalization to the nucleus. Tax can also bind to p50/p65 subunits in the nucleus to induce dimer formation and recruit co-activators such as CBP/p300. (B) The alternative pathway depends on phosphorylation of the IKK complex by NIK. Once activated, the IKK complex then phosphorylates p100/RelB, stimulating proteasomal processing of p100 to p52. Tax accelerates this process by recruiting IKK subunit α to p100, thereby allowing p52/RelB to translocate to the nucleus. Similar to the classical pathway, Tax may additionally promote the dimerization and DNA binding activity of nuclear p52. (C) Tax-mediated activation of these respective NF-κB pathways leads to several downstream cellular effects, including deregulation of the cell cycle, stimulation of T-cell proliferation, and increased expression of anti-apoptotic proteins, ultimately promoting viral transformation of HTLV-1-infected cells.
